Organism: Homo sapiens

Regulation collected from pathway and interaction resources:
1. CHUK (Inhibitor of nuclear factor kappa-B kinase subunit alpha) inhibits [this gene product] [ACSN, HPRD, PhosphoSite, Wang, phosphoELM; PMID 11274345, 15337521, 16039586, 16510874, 17143292, 17439715, 17565603, 19619488, 19623618, 20006983, 20530697, 20920541, 21285352, 22020335, 23296977, 23343194, 8545107]
2. INSR (Insulin receptor) activates (majority of sources) or inhibits [this gene product] [CA1, Cui2007, ELM, HINT, HPRD, HPRD-phos, KEGG, Kinexus, Lit-BM-17, NetworKIN, PhosphoPoint, PhosphoSite, SIGNOR, SPIKE, SignaLink3, Wang, dbPTM, iPTMnet, phosphoELM; PMID 7526222, 7675087, 9195949, 7537849, 8626723, 8626379, 8662806, 19901323, 17570479, 7629118, 11584304, 12101187, 18988627, 23331499, 18083107, 19534553]
3. IGF1R (Insulin-like growth factor 1 receptor) activates [this gene product] [HINT, HPRD, PhosphoPoint, SIGNOR, SPIKE, SignaLink3; PMID 8662806, 9852124, 10471495, 23331499]
4. IL4R (Interleukin-4 receptor subunit alpha) activates [this gene product] [HPRD, NetPath, SIGNOR, SPIKE, Wang; PMID 8954948, 8266078, 12704343, 10233717]
5. JAK1 (Tyrosine-protein kinase JAK1) activates [this gene product] [HINT, HPRD, InnateDB, NetPath, PhosphoPoint, SPIKE, Wang; PMID 7499365, 9233603, 11591769]
6. PTPRF (Receptor-type tyrosine-protein phosphatase F) activates (majority of sources) or inhibits [this gene product] [HPRD, SignaLink3, Wang; PMID 15588985, 8732688, 23331499]
7. CDK1 (Cyclin-dependent kinase 1) acts on [this gene product] [HPRD, Kinexus, NetworKIN, PhosphoSite, iPTMnet, phosphoELM; PMID 17570479, 18669648]
8. JAK2 (Tyrosine-protein kinase JAK2) activates [this gene product] [HPRD, NetPath, PhosphoPoint, Wang; PMID 12960006, 15316008]
9. ANAPC1+ANAPC10+ANAPC11+ANAPC13+ANAPC2+ANAPC4+ANAPC5+ANAPC7+CDC16+CDC23+CDC26+CDC27 complex inhibits [this gene product] [SIGNOR; PMID 32554797]
10. ATM (Serine-protein kinase ATM) acts on [this gene product] [SPIKE; PMID 17525332]
11. EPOR (Erythropoietin receptor) activates [this gene product] [HPRD, Wang; PMID 9334184]
12. FES (Tyrosine-protein kinase Fes/Fps) activates [this gene product] [HPRD, PhosphoPoint, SPIKE, Wang; PMID 10856136]
13. IKBKB (Inhibitor of nuclear factor kappa-B kinase subunit beta) inhibits [this gene product] [HPRD, InnateDB, KEGG, PhosphoSite, Wang, phosphoELM; PMID 12351658]
14. IRS1 (Insulin receptor substrate 1) activates [this gene product] [REACH, Wang; PMID 22912850]
15. JAK3 (Tyrosine-protein kinase JAK3) activates [this gene product] [HPRD, NetPath, PhosphoPoint, SPIKE, Wang; PMID 7499365]
16. NEDD4 (E3 ubiquitin-protein ligase NEDD4) activates [this gene product] [SIGNOR; PMID 25879670]
17. NTRK1 (High affinity nerve growth factor receptor) acts on [this gene product] [HPRD, PhosphoPoint; PMID 11147812]
18. NTRK2 (BDNF/NT-3 growth factors receptor) activates [this gene product] [CA1, Cui2007, Wang; PMID 9374521]
19. PRKCB (Protein kinase C beta type) acts on [this gene product] [Sparser, iPTMnet; PMID 24440741]
20. SOCS3 (Suppressor of cytokine signaling 3) inhibits [this gene product] [HPRD, KEGG, Wang; PMID 15514089]
21. TYK2 (Non-receptor tyrosine-protein kinase TYK2) acts on [this gene product] [HPRD, PhosphoPoint; PMID 8550573]
22. Signalling regulators without a cited paper, each activates [this gene product]: CREB1 [Cui2007, Wang]; PIK3CG [Wang]
23. Signalling regulators without a cited paper, each acts on [this gene product]: IKBKE, TBK1 [HPRD, PhosphoSite, phosphoELM]; MAPK1 [iPTMnet]; PIM1 [PhosphoSite]
24. Signalling regulators without a cited paper, each inhibits [this gene product]: IKBKG, MAPK10, MAPK9, MTOR, PTPN1 [Wang]; MAP2K4 [Cui2007, Wang]; MAPK8 [KEGG, Wang, iPTMnet]
25. FOXO1 (Forkhead box protein O1) induces transcription of [this gene product] [ARACNe-GTEx, ExTRI, GEREDB, NTNU.Curated, TFactS, TRRUST, DoRothEA confidence D; PMID 16906224, 20501674, 20685959, 21933986]
26. FOXO3 (Forkhead box protein O3) induces transcription of [this gene product] [ARACNe-GTEx, ExTRI, IntAct, NTNU.Curated, DoRothEA confidence D; PMID 21933986, 22563476, 27451907]
27. PGR (Progesterone receptor) induces transcription of [this gene product] [ExTRI, GEREDB, NTNU.Curated, TRRUST, DoRothEA confidence D; PMID 10077005, 14534541, 18819936]
28. AR (Androgen receptor) induces transcription of [this gene product] [ExTRI, HTRIdb; PMID 19318566, 20610535]
29. SP1 (Transcription factor Sp1) induces transcription of [this gene product] [DoRothEA-A, ExTRI, HTRI, HTRIdb, TRRUST, DoRothEA confidence A; PMID 19755487, 19875459]
30. SREBF1 (Sterol regulatory element-binding protein 1) represses transcription of [this gene product] [ExTRI, NTNU.Curated, TFactS, TRRUST, DoRothEA confidence A; PMID 15881188, 16091421]
31. ATF3 (Cyclic AMP-dependent transcription factor ATF-3) represses transcription of [this gene product] [ExTRI, NTNU.Curated; PMID 18057093]
32. CREB1 (Cyclic AMP-responsive element-binding protein 1) induces transcription of [this gene product] [SIGNOR; PMID 12842910]
33. DEPTOR+EEF1A1+MLST8+MTOR+PRR5+RICTOR complex induces transcription of [this gene product] [SIGNOR; PMID 35065096]
34. DLX5 (Homeobox protein DLX-5) induces transcription of [this gene product] [ExTRI, TRRUST, DoRothEA confidence D; PMID 21045156]
35. EIF2AK2 (Interferon-induced, double-stranded RNA-activated protein kinase) regulates transcription of [this gene product] [TRRUST; PMID 20685959]
36. FOXP3 (Forkhead box protein P3) regulates transcription of [this gene product] [HTRIdb; PMID 20554955]
37. NFIC (Nuclear factor 1 C-type) induces transcription of [this gene product] [GEREDB, TRRUST, DoRothEA confidence D; PMID 19755487]
38. NR3C1 (Glucocorticoid receptor) induces transcription of [this gene product] [ExTRI, NTNU.Curated; PMID 10077005]
39. ZNF148 (Zinc finger protein 148) induces transcription of [this gene product] [DoRothEA-A, ExTRI, HTRI, HTRIdb, TRRUST, DoRothEA confidence A; PMID 19875459]
40. hsa-miR-7-5p targets the mRNA of [this gene product] [miRTarBase, miRecords; PMID 18483236, 21156648]
41. hsa-let-7b-5p targets the mRNA of [this gene product] [miRTarBase; PMID 24810113]
42. hsa-miR-135a targets the mRNA of [this gene product] [miRTarBase; PMID 23579070]
43. hsa-miR-145 targets the mRNA of [this gene product] [miRTarBase; PMID 22431718]
44. hsa-miR-153-3p targets the mRNA of [this gene product] [miRDeathDB; PMID 21213215]
45. hsa-miR-181d-5p targets the mRNA of [this gene product] [miRTarBase; PMID 34155619]
46. hsa-miR-338 targets the mRNA of [this gene product] [miRTarBase; PMID 28123847]
47. hsa-miR-33a-5p targets the mRNA of [this gene product] [miRTarBase; PMID 23547260]
48. Small molecules without a cited paper, each acts on [this gene product]: 5743 [CancerDrugsDB]
49. Phosphorylation at Ser304 by CHUK [PhosphoSite, phosphoELM]; IKBKB [PhosphoSite, phosphoELM]; IKBKE [PhosphoSite, phosphoELM]; TBK1 [PhosphoSite, phosphoELM]
50. Phosphorylation at Ser306 by AKT2 [PhosphoSite]; CHUK [HPRD, PhosphoSite, phosphoELM]; IKBKB [HPRD, PhosphoSite, phosphoELM]; IKBKE [HPRD, PhosphoSite, phosphoELM]; TBK1 [HPRD, PhosphoSite, phosphoELM]
51. Phosphorylation at Ser365 by AKT2 [PhosphoSite]
52. Phosphorylation at Ser384 by CHUK [HPRD, PhosphoSite, phosphoELM]; IKBKB [HPRD, PhosphoSite, phosphoELM]; IKBKE [HPRD, PhosphoSite, phosphoELM]; TBK1 [HPRD, PhosphoSite, phosphoELM]
53. Phosphorylation at Ser388 by CHUK [HPRD, PhosphoSite, phosphoELM]; IKBKB [HPRD, PhosphoSite, phosphoELM]; IKBKE [HPRD, PhosphoSite, phosphoELM]; TBK1 [HPRD, PhosphoSite, phosphoELM]
54. Phosphorylation at Ser391 by CDK1 [HPRD, KEA, PhosphoSite, phosphoELM; PMID 18669648]
55. Phosphorylation at Ser577 by AKT2 [PhosphoSite]; CHUK [HPRD, PhosphoSite, phosphoELM]; IKBKB [HPRD, PhosphoSite, phosphoELM]; IKBKE [HPRD, PhosphoSite, phosphoELM]; TBK1 [HPRD, PhosphoSite, phosphoELM]
56. Phosphorylation at Tyr628 by INSR [HPRD, KEA, PhosphoSite, SIGNOR; PMID 17570479, 9195949]
57. Phosphorylation at Tyr632 by INSR [HPRD, KEA, PhosphoSite, SIGNOR; PMID 19901323, 9195949]
58. Phosphorylation at Tyr653 by INSR [dbPTM; PMID 18083107, 19534553]
59. Phosphorylation at Tyr675 by INSR [dbPTM; PMID 18083107, 19534553]
60. Phosphorylation at Ser1149 by PIM1 [PhosphoSite]; AKT2 [PhosphoSite]
61. Binding partners, no direction known: PTPN11 [HPRD, NetPath; PMID 8910607, 11788580]; YWHAB [DOMINO, HINT, HPRD, IntAct, SPIKE; PMID 15324660, 17353931, 24255178, 33961781, 36931259, 17145710]; YWHAE [HINT, HPRD; PMID 36931259, 9312143]; YWHAG [DOMINO, HINT, HPRD, IntAct, SPIKE; PMID 15324660, 17353931, 33961781, 36931259, 17145710]; YWHAQ [HINT, IntAct, SPIKE; PMID 15161933, 17353931, 33961781, 36931259, 17145710]; YWHAZ [HINT, HPRD, IntAct, SPIKE; PMID 15161933, 26496610, 33961781, 36931259, 9312143]

Intercellular roles and location: intracellular
SIGNOR pathways: Colorectal Carcinoma; GLP-1 and GIP receptor signaling in PDAC; GPCR_CRC
NetPath pathways: Alpha6 Beta4 Integrin; Brain-derived neurotrophic factor (BDNF); Epidermal growth factor receptor (EGFR); Interleukin-2 (IL-2); Interleukin-4 (IL-4); Interleukin-7 (IL-7); Interleukin-9 (IL-9); Leptin; Oncostatin-M (OSM); Prolactin; Thymic stromal lymphopoietin (TSLP); Thyroid-stimulating hormone (TSH); Tumor necrosis factor (TNF) alpha
SignaLink pathways: Nuclear hormone receptor; Receptor tyrosine kinase

Target: IRS2
Identifier: Q9Y4H2
Protein name: Insulin receptor substrate 2